EGLN2: innate immunity interactions
Curated in InnateDB. Organism: Homo sapiens.

- ARNT interacts with EGLN2 (physical association). anti tag coimmunoprecipitation, epithelial cell, embryonic kidney cell line, PMID 24145445
- EGLN2 interacts with EGLN1 (physical association). anti tag coimmunoprecipitation, epithelial cell, embryonic kidney cell line, PMID 24145445
- EGLN2 interacts with HIF1A (physical association). anti bait coimmunoprecipitation, PMID 16511565; anti tag coimmunoprecipitation, epithelial cell, embryonic kidney cell line, PMID 24145445; pull down, PMID 17353276
- EGLN2 interacts with UBE2V1 (physical association). anti tag coimmunoprecipitation, epithelial cell, embryonic kidney cell line, PMID 24145445
- EGLN3 interacts with EGLN2 (physical association). affinity chromatography technology, PMID 16958618; anti tag coimmunoprecipitation, epithelial cell, embryonic kidney cell line, PMID 24145445